HCC1954 Breast Cell Line Long-term ErbB Network (SBML model, repository KevinJChen/cellcollective)

Publication: PMID 24970389

Background Despite promising progress in targeted breast cancer therapy, drug resistance remains challenging. The monoclonal antibody drugs trastuzumab and pertuzumab as well as the small molecule inhibitor erlotinib were designed to prevent ErbB-2 and ErbB-1 receptor induced deregulated protein signalling, contributing to tumour progression. The oncogenic potential of ErbB receptors unfolds in case of overexpression or mutations. Dimerisation with other receptors allows to bypass pathway blockades. Our intention is to reconstruct the ErbB network to reveal resistance mechanisms. We used longitudinal proteomic data of ErbB receptors and downstream targets in the ErbB-2 amplified breast cancer cell lines BT474, SKBR3 and HCC1954 treated with erlotinib, trastuzumab or pertuzumab, alone or combined, up to 60 minutes and 30 hours, respectively. In a Boolean modelling approach, signalling networks were reconstructed based on these data in a cell line and time course specific manner, including prior literature knowledge. Finally, we simulated network response to inhibitor combinations to detect signalling nodes reflecting growth inhibition. Results The networks pointed to cell line specific activation patterns of the MAPK and PI3K pathway. In BT474, the PI3K signal route was favoured, while in SKBR3, novel edges highlighted MAPK signalling. In HCC1954, the inferred edges stimulated both pathways. For example, we uncovered feedback loops amplifying PI3K signalling, in line with the known trastuzumab resistance of this cell line. In the perturbation simulations on the short-term networks, we analysed ERK1/2, AKT and p70S6K. The results indicated a pathway specific drug response, driven by the type of growth factor stimulus. HCC1954 revealed an edgetic type of PIK3CA-mutation, contributing to trastuzumab inefficacy. Drug impact on the AKT and ERK1/2 signalling axes is mirrored by effects on RB and RPS6, relating to phenotypic events like cell growth or proliferation. Therefore, we additionally analysed RB and RPS6 in the long-term networks. Conclusions We derived protein interaction models for three breast cancer cell lines. Changes compared to the common reference network hint towards individual characteristics and potential drug resistance mechanisms. Simulation of perturbations were consistent with the experimental data, confirming our combined reverse and forward engineering approach as valuable for drug discovery and personalised medicine.

Compartments: extracellular; cytosol

Species
- stimulus: symbol S_3; in extracellular; fixed. Stimulatory node for the models from the paper [1].
- erlotinib: symbol S_5; in extracellular; fixed. Drug erlotinib
- trastuzumab: symbol S_6; in extracellular; fixed. Drug trastuzumab
- pertuzumab: symbol S_18; in extracellular; fixed. Drug pertuzumab
- PRAS: symbol S_1; in cytosol; initial 0; levels 0-1. Proline-rich AKT1 substrate 1 UniProt ID: Q96B36
- p53: symbol S_2; in cytosol; initial 0; levels 0-1. TP53 = tumor protein p53 UniProt ID: P04637 Gene Name: TP53 Gene ID: 7157
- cJUN: symbol S_4; in cytosol; initial 0; levels 0-1. v-jun sarcoma virus 17 oncogene homolog UniProt ID: P05412 Gene Name: JUN Gene ID: 3725
- cRAF: symbol S_7; in cytosol; initial 0; levels 0-1. RAF proto-oncogene serine/threonine-protein kinase aka proto-oncogene c-RAF UniProt ID: P04049
- TSC2: symbol S_8; in cytosol; initial 0; levels 0-1
- RPS6: symbol S_9; in cytosol; initial 0; levels 0-1. 40S ribosomal protein S6 UniProt ID: P62753 Gene Name: RPS6 Gene ID: 6194
- ERBB3: symbol S_10; in cytosol; initial 0; levels 0-1. v-erb-b2 erythroblastic leukemia viral oncogene homolog 3 (avian) Receptor tyrosine-protein kinase erbB-3
- PTEN: symbol S_11; in cytosol; initial 0; levels 0-1. PTEN = phosphatase and tensin homolog UniProt ID: P60484 Gene Name: PTEN Gene ID: 5
- AKT: symbol S_12; in cytosol; initial 0; levels 0-1. v-akt murine thymoma viral oncogene homolog 1 [Homo sap
- CyclinB1: symbol S_13; in cytosol; initial 0; levels 0-1. G2/mitotic-specific cyclin-B1 UniProt ID: P14635
- p38: symbol S_14; in cytosol; initial 0; levels 0-1. MAPK11 = mitogen-activated protein kinase 11 UniProt ID: Q15759 Gene Name: MAPK11
- FOXO1_3a: symbol S_15; in cytosol; initial 0; levels 0-1. FoxO1 mutant 3a UniProt ID: Q12778 Gene Name: FoxO1 Gene ID: 2308
- CyclinD1: symbol S_16; in cytosol; initial 0; levels 0-1
- ERK1_2: symbol S_17; in cytosol; initial 0; levels 0-1. Mitogen-activated protein kinase 3 (ERK1) UniProt ID: P27361 Gene Name: MAPK1 Gene ID: 55
- RB: symbol S_19; in cytosol; initial 0; levels 0-1. Retinoblastoma 1 UniProt ID: P06400 Gene Name: RB1 Gene ID: 5925
- GSKa_b: symbol S_20; in cytosol; initial 0; levels 0-1
- ERBB1: symbol S_21; in cytosol; initial 0; levels 0-1. Epidermal growth factor receptor
- BAX: symbol S_22; in cytosol; initial 0; levels 0-1. BAX represents BAX (or BAK) activation by insertion into the outer membrane of mitochondria and oligomerization [1]. BCL2-associated X protein [
- ERBB2: symbol S_23; in cytosol; initial 0; levels 0-1. v-erb-b2 erythroblastic leukemia viral oncogene homolog 2, neuro/glioblastoma derived oncogene homolog (avian)
- Nfkb: symbol S_24; in cytosol; initial 0; levels 0-1. nuclear factor of kappa light polypeptide gene enhancer in B-cells 1 & RELA
- p70S6K: symbol S_25; in cytosol; initial 0; levels 0-1. Ribosomal protein S6 kinase, 70kDa, polypeptide 1 UniProt ID: P23443

Logical rules
- PRAS: level 1 if S_4 = 1 and not (S_12 = 1) or S_1 = 1 and not (S_12 = 1); otherwise 0
   inputs: AKT (inhibits), PRAS (activates), cJUN (activates)
   PRAS positively regulates itself [1]. cJUN activates PRAS [1].
- p53: level 1 if S_19 = 1 or S_2 = 1 or S_14 = 1 or S_13 = 1; otherwise 0
   inputs: p38 (activates), p53 (activates), RB (activates), CyclinB1 (activates)
   CyclinB1 activates p53 [1, 2]. p38activates p53 [1, 3].
- cJUN: level 1 if S_4 = 1 and not (S_20 = 1); otherwise 0
   inputs: GSKa_b (inhibits), cJUN (activates)
   cJUN activates itself [1]. GSK3a_b inhibits cJUN [1, 2].
- cRAF: level 1 if S_7 = 1 and not (S_17 = 1) or S_23 = 1 and not (S_17 = 1) or S_21 = 1 and not (S_17 = 1); otherwise 0
   inputs: cRAF (activates), ERBB1 (activates), ERBB2 (activates), ERK1_2 (inhibits)
   cRAF activates itself [1]. ERBB1 activates cRAF [1, 3, 4]. ERBB2 activates cRAF [1, 3, 4, 5]. ERK1_2 inhibits cRAF [1, 2].
- TSC2: level 1 if S_19 = 1 and not (S_17 = 1 or S_12 = 1 or S_20 = 1) or S_8 = 1 and not (S_17 = 1 or S_12 = 1 or S_20 = 1); otherwise 0
   inputs: AKT (inhibits), GSKa_b (inhibits), TSC2 (activates), ERK1_2 (inhibits), RB (activates)
   TSC2 positively regulates itself [1]. RB positively regulates TSC2 [1]. GSK3a_b inhibits TSC2 [1, 2].
- RPS6: level 1 if S_9 = 1 or S_25 = 1; otherwise 0
   inputs: p70S6K (activates), RPS6 (activates)
   RPS6 activates itself [1]. p70s6k activates RPS6 [1, 2].
- ERBB3: level 1 if S_9 = 1 and not (S_5 = 1 or S_18 = 1) or S_3 = 1 and not (S_5 = 1 or S_18 = 1) or S_10 = 1 and not (S_5 = 1 or S_18 = 1); otherwise 0
   inputs: pertuzumab (inhibits), ERBB3 (activates), stimulus (activates), erlotinib (inhibits), RPS6 (activates)
   ERBB3 positively regulates itself [1]. Stimulus positively regulates ERBB3 [1]. RPS6 positively regulates ERBB3 [1]. Erlotinib inhibits ERBB3 [1, 2, 3]. Pertuzumab inhibits ERBB3 [1, 4].
- PTEN: level 1 if S_11 = 1 and not (S_20 = 1) or S_7 = 1 and not (S_20 = 1); otherwise 0
   inputs: PTEN (activates), cRAF (activates), GSKa_b (inhibits)
   PTEN positively regulates itself [1]. cRAF activates PTEN [1]. GSK3a_b inhibits PTEN [1, 2].
- AKT: level 1 if S_10 = 1 and not (S_11 = 1) or S_13 = 1 and not (S_11 = 1) or S_21 = 1 and not (S_11 = 1) or S_23 = 1 and not (S_11 = 1) or S_12 = 1 and not (S_11 = 1); otherwise 0
   inputs: PTEN (inhibits), ERBB1 (activates), ERBB3 (activates), AKT (activates), ERBB2 (activates), CyclinB1 (activates)
   AKT positively regulates itself [1]. CyclinB1 positively regulates Akt [1].
- CyclinB1: level 1 if S_13 = 1 and not (S_2 = 1); otherwise 0
   inputs: p53 (inhibits), CyclinB1 (activates)
   Cyclin B1 self-activates [1]. p53 inhibits CyclinB1 [1, 2].
- p38: level 1 if S_14 = 1 or S_12 = 1; otherwise 0
   inputs: p38 (activates), AKT (activates)
   p38 positively regulates itself [1]. AKT activates p38 [1, 2]
- FOXO1_3a: level 1 if S_15 = 1 and not (S_12 = 1); otherwise 0
   inputs: AKT (inhibits), FOXO1_3a (activates)
   FoxO1_3a self-regulates [1]. AKT inhibits FoxO1_3a [1, 2, 3].
- CyclinD1: level 1 if S_25 = 1 or S_17 = 1 or S_12 = 1 or S_4 = 1 or S_16 = 1; otherwise 0
   inputs: AKT (activates), ERK1_2 (activates), p70S6K (activates), CyclinD1 (activates), cJUN (activates)
   Cyclin D self-regulates [1]. AKT activates CyclinD1 [1, 2, 3].
- ERK1_2: level 1 if S_21 = 1 or S_17 = 1 or S_7 = 1; otherwise 0
   inputs: cRAF (activates), ERBB1 (activates), ERK1_2 (activates)
   ERK1_2 positively regulates itself [1]. cRAF positively regulates ERK1_2 [1, 2, 3]. ErbB-1 drives activation of ERK1/2 [1]
- RB: level 1 if S_2 = 1 and not (S_13 = 1) or S_19 = 1 and not (S_13 = 1); otherwise 0
   inputs: p53 (activates), RB (activates), CyclinB1 (inhibits)
   RB activates itself [1]. p53 activates Rb [1]. CyclinD1 inhib
- GSKa_b: level 1 if S_20 = 1 or S_2 = 1; otherwise 0
   inputs: GSKa_b (activates), p53 (activates)
   GSK3a_b self-regulates [1]. p53 activates GSK3a_b [1, 2]
- ERBB1: level 1 if S_21 = 1 and not (S_5 = 1 or S_18 = 1) or S_4 = 1 and not (S_5 = 1 or S_18 = 1) or S_10 = 1 and not (S_5 = 1 or S_18 = 1) or S_3 = 1 and not (S_5 = 1 or S_18 = 1); otherwise 0
   inputs: pertuzumab (inhibits), ERBB1 (activates), ERBB3 (activates), stimulus (activates), erlotinib (inhibits), cJUN (activates)
   ERBB1 positively regulates itself [1]. cJUN positively regulates ERBB1 [1]. ErbB3
- BAX: level 1 if S_22 = 1; otherwise 0
   inputs: BAX (activates)
   BAX activates itself [1].
- ERBB2: level 1 if S_3 = 1 and not (S_18 = 1 or S_5 = 1 or S_6 = 1) or S_23 = 1 and not (S_18 = 1 or S_5 = 1 or S_6 = 1); otherwise 0
   inputs: pertuzumab (inhibits), stimulus (activates), trastuzumab (inhibits), ERBB2 (activates), erlotinib (inhibits)
   ERBB2 positively regulates itself [1]. Stimulus positively regulates ERBB2 [1]. Erlotinib inhibits ERBB2 [1, 2, 3]. Pertuzumab inhibits ERBB2 [1, 4]. Trastuzumab inhibits ERBB2 [1, 4].
- Nfkb: level 1 if S_24 = 1; otherwise 0
   inputs: Nfkb (activates)
   Nfkb positively regulates itself [1].
- p70S6K: level 1 if S_25 = 1 and not (S_1 = 1 or S_8 = 1) or S_17 = 1 and not (S_1 = 1 or S_8 = 1); otherwise 0
   inputs: PRAS (inhibits), TSC2 (inhibits), ERK1_2 (activates), p70S6K (activates)
   p70s6k regulates itself [1]. ERK1_2 positively regulates p70s6k [1, 2]. PRA